Relations of Homo sapiens CHPF in Recon X, through Pathway Commons
These relations were computed from reaction records, so a cited paper may support only one of the underlying steps.

CHPF catalyses a step that follows the step catalysed by CHPF2 [PMID 11514575, 11788602, 12145278, 12163485, 12446672, 12512856 and 3 more]; CHST11 [PMID 1147079, 10722746, 10781601, 11056388, 11514575, 12080076 and 6 more]; CHST12 [PMID 1147079, 10722746, 10781601, 11056388, 11514575, 12080076 and 6 more]; CHST13 [PMID 1147079, 10722746, 10781601, 11056388, 11514575, 12080076 and 6 more]; CHST14 [PMID 1147079, 10722746, 10781601, 11056388, 11514575, 12080076 and 6 more]; CHST3 [PMID 8991509, 9714738, 9883891, 10781596, 10913333, 10956661 and 6 more]; CHST7 [PMID 8991509, 9714738, 9883891, 10781596, 10913333, 10956661 and 6 more]; CHSY3 [PMID 11514575, 11788602, 12145278, 12163485, 12446672, 12512856 and 3 more]; SLC35D2 [PMID 11514575, 11788602, 12163485, 12446672, 12512856, 12716890 and 4 more]; UST [PMID 10187838, 11514575, 12145278, 12512856, 12716890, 12761225 and 1 more].
CHPF catalyses a step that precedes the step catalysed by CHST11 [PMID 1147079, 10722746, 10781601, 11056388, 11514575, 11788602 and 8 more]; CHST12 [PMID 1147079, 10722746, 10781601, 11056388, 11514575, 11788602 and 8 more]; CHST13 [PMID 1147079, 10722746, 10781601, 11056388, 11514575, 11788602 and 8 more]; CHST14 [PMID 1147079, 10722746, 10781601, 11056388, 11514575, 11788602 and 8 more]; CHST3 [PMID 8991509, 9714738, 9883891, 10781596, 10913333, 10956661 and 8 more]; CHST7 [PMID 8991509, 9714738, 9883891, 10781596, 10913333, 10956661 and 8 more]; CHSY3 [PMID 11514575, 11788602, 12145278, 12163485, 12446672, 12512856 and 3 more]; CSGALNACT1 [PMID 11514575, 11788602, 12145278, 12163485, 12446672, 12512856 and 3 more]; CSGALNACT2 [PMID 11514575, 11788602, 12145278, 12163485, 12446672, 12512856 and 3 more]; ENTPD4 [PMID 9556635, 10393803, 10858452, 11514575, 11788602, 12145278 and 6 more].
CHPF controls consumption of UDP-N-acetyl-alpha-D-glucosamine(2-) [PMID 11514575, 11788602, 12163485, 12446672, 12512856, 12716890 and 2 more]; UDP-alpha-D-glucuronate(3-) [PMID 11514575, 12145278, 12512856, 12716890, 12761225, 12907687 and 3 more]; chondroitin sulfate E (GalNAc4,6diS-GlcA), precursor 3 [PMID 11514575, 11788602, 12163485, 12446672, 12512856, 12716890 and 2 more].
CHPF controls production of UDP(3-) [PMID 11514575, 11788602, 12145278, 12163485, 12446672, 12512856 and 6 more]; chondroitin sulfate E (GalNAc4,6diS-GlcA), precursor 3 [PMID 11514575, 12145278, 12512856, 12716890, 12761225, 12907687].
CHPF is in a complex with CHSY1.